PAX3 (paired box 3)
Signalling relations curated in SPIKE. Organism: Homo sapiens.

Member of: PAX (family)
Upstream: DACH2 activates (+) PAX3 [Ozaki 2004, PMID 14695375]
Downstream: PAX3 activates (+) DACH2 by transcription regulation [Ozaki 2004, PMID 14695375]
Interacts with: NCK1 [PMID 17474147]; SLK [PMID 17474147]; ABL1 [PMID 17474147]; MEOX2 (IP) [PMID 11423130, 16713569]; PER3 [PMID 10938265, 10942418, 10982026, 11032856, 12668617]; GRB2 [PMID 17474147]; MTTP [PMID 17474147]; FYN [PMID 17474147]; POU3F2 (Y2H) [PMID 11029584]; TRIM28 [PMID 20032463]; SRC [PMID 17474147]; NCOA1 [PMID 17474147]